The Divergicin A (Divergicin A) Family (TC 1.C.27)

Transporter Classification Database family. Class 1: Channels/Pores; subclass 1.C: Pore-Forming Toxins (Proteins and Peptides). Superfamily: A Bacterial Bacteriocin (BB) Superfamily.

Many organisms synthesize proteins (or peptides) which are degraded to relatively small hydrophobic or amphipathic, bioactive peptides. These peptides exhibit antibiotic, fungicidal, virucidal, hemolytic and/or tumoricidal activities by interacting with membranes and forming transmembrane channels that allow the free flow of electrolytes, metabolites and water across the phospholipid bilayers. Most of these peptides appear to function in biological warfare. There are many designations given to these bioactive peptides. They include the magainins, cecropins, melittins, defensins, bacteriocidins, etc. The proteins in each family within this functional superfamily are homologous, but they exhibit little or no significant sequence similarity with members of the other families. Thus, each family may have evolved independently. However, certain common structural features observed between members of distinct families suggest that at least some of these families share a common ancestry.

The generalized transport reaction catalyzed by channel-forming amphipathic peptides is:

small solutes, electrolytes and water (in) small solutes, electrolytes and water (out).

Bacteriocins are bacterially produced peptide antibiotics with the ability to kill a limited range of bacteria, usually but not always those that are closely related to the producer bacterium. Many of them exhibit structural features typical of members of the eukaryotic channel-forming amphipathic peptides. That is, they are usually synthesized as small precursor proteins or peptides which are processed with proteolytic elimination of their N-terminal leader sequences, and the resultant mature peptides form one, two or more putative amphipathic transmembrane α-helical spanners (TMSs). For those with two TMSs, a characteristic hinge region that separates the two putative transmembrane segments is usually observed. A similar structural arrangement occurs in the two-TMS Cecropin A proteins (TC #1.C.17).

Many bacteriocins are encoded in operons that also encode an immunity protein and an ABC transport system (TC #3.A.1) with a protease domain at the N-terminus. The ABC systems export the bacteriocins while the protease domains cleave the N-terminal leader sequence. A few bacteriocins are exported by the type II general secretory pathway rather than by ABC-type export systems. In some cases, expression of the bacteriocin-encoding operon is induced by a bacteriocin-like peptide which acts in conjunction with a two component sensor kinase-response regulator to effect induction.

IIc, Sec-dependent peptides requiring the Type II General Secretory Pathway (IISP; TC #3.A.5) for export (TC #1.C.27.1.1).

Many bacteriocins have been identified in addition to those tabulated in the TC system, but those listed are among the best characterized, with respect to evidence for channel formation in target bacterial membranes. Class III and IV bacteriocins (Klaenhammer, 1993) are large heat-labile proteins that function by mechanisms unrelated to those of the bacteriocins listed here.